Data on one enzyme class from the literature (BRENDA)
Reaction and mechanism in Scheffersomyces stipitis: L-rhamnofuranose + NAD+ = L-rhamno-1,4-lactone + NADH + H+ (the catalytic triad is formed by conserved Ser148-Tyr161-Lys165 residues) [Watanabe 2008]
Natural substrates and products in Scheffersomyces stipitis: L-rhamnose + NAD+ <=> L-rhamno-1,4-lactone + NADH (product: product unstable, apparent product L-rhamnonate) [Twerdochlib 1994]; L-rhamnose + NAD+ <=> L-rhamno-1,4-lactone + NADH (the enzyme is involved in the rhamnose metabolism, overview) [Koivistoinen 2008]; L-rhamnose + NAD+ <=> L-rhamno-1,4-lactone + NADH [Watanabe 2008]
Substrates and products in Scheffersomyces stipitis: L-lyxose + NAD+ -> ? + NADH [Koivistoinen 2008]; L-mannose + NAD+ -> ? + NADH [Koivistoinen 2008]; L-rhamnose + NAD+ <=> L-rhamno-1,4-lactone + NADH (the heterologous protein shows the highest activity and affinity with L-rhamnose and a lower activity and affinity with L-mannose and L-lyxose) [Koivistoinen 2008]; substrate specificity, overview [Koivistoinen 2008]
Cofactors in Scheffersomyces stipitis: no activity with NADPH [Koivistoinen 2008]; NAD+ (strictly dependent on) [Koivistoinen 2008, Watanabe 2008]; NADH (strictly dependent on) [Koivistoinen 2008, Watanabe 2008]
Activators (+) in Scheffersomyces stipitis: enzyme transcription in Pichia stipitis is induced during growth on L-rhamnose but not on other carbon sources [Koivistoinen 2008]
Inhibitors (-) in Scheffersomyces stipitis: D-glucose suppresses the enzyme [Koivistoinen 2008]
KM in Scheffersomyces stipitis: substrate specificity, overview [Koivistoinen 2008]; 1.5 mM for L-rhamnose (pH 8.0, 30°C, recombinant enzyme) [Koivistoinen 2008]; 5 mM for L-Lyxose (pH 8.0, 30°C, recombinant enzyme) [Koivistoinen 2008]; 25 mM for L-Mannose (pH 8.0, 30°C, recombinant enzyme) [Koivistoinen 2008]; 1.71 mM for L-rhamnose (pH 9.0, 30°C, recombinant enzyme) [Watanabe 2008]
kcat in Scheffersomyces stipitis: 1510 s-1 for L-rhamnose (pH 9.0, 30°C, recombinant enzyme) [Watanabe 2008]
Specific activity in Scheffersomyces stipitis: 0.02 µmol/min/mg (after induction by growth on L-rhamnose) [Pardo 1992]; 0.6 µmol/min/mg (purified recombinant enzyme) [Koivistoinen 2008]; 29.9 µmol/min/mg (purified native enzyme) [Watanabe 2008]; 50.4 µmol/min/mg (purified recombinant enzyme) [Watanabe 2008]
Subunits in Scheffersomyces stipitis: x * 30000, recombinant enzyme, SDS-PAGE [Koivistoinen 2008]; x * 25000, SDS-PAGE [Watanabe 2008]
Molecular weight in Scheffersomyces stipitis: 30000 Da (x * 30000, recombinant enzyme, SDS-PAGE) [Koivistoinen 2008]; 25000 Da (x * 25000, SDS-PAGE) [Watanabe 2008]
pH optimum in Scheffersomyces stipitis: 8 [Koivistoinen 2008]; 9 (oxidation assay at) [Watanabe 2008]
Temperature optimum in Scheffersomyces stipitis: 30 °C (assay at) [Koivistoinen 2008]; 30 °C (oxidation assay at) [Watanabe 2008]
Cloning in Scheffersomyces stipitis: gene RHA1, DNA and amino acid sequence determination and analysis, expression in Saccharomyces cereviaie [Koivistoinen 2008]; gene LRA1, DNA and amino acid sequence determination and analysis, genetic organization, functional expression of His-tagged enzyme in Escherichia coli [Watanabe 2008]
Purification in Scheffersomyces stipitis: recombinant enzyme in analytical amounts from Saccharomyces cerevisiae by anion exchange chromatography, and native and SDS-PAGE, tagging of the enzyme strongly affects its activity, overview [Koivistoinen 2008]; native enzyme 42.8fold by anion exchange chromatography, ultrafiltration, gel filtration, hydroxyapatite chromatography, and again gel filtration, recombinant His-tagged enzyme from Escherichia coli by nickel affinity chromatography [Watanabe 2008]
Natural substrates and products in Aureobasidium pullulans: L-rhamnose + NAD+ <=> L-rhamno-1,4-lactone + NADH [Pittner 1987, Rigo 1976]
Substrates and products in Aureobasidium pullulans: L-rhamnose + NAD+ -> L-rhamno-1,4-lactone + NADH (pro-S (B) specific) [Mostad 1997]; L-rhamnose + NAD+ <=> L-rhamno-1,4-lactone + NADH [Pittner 1987]
Cofactors in Aureobasidium pullulans: NAD+ [Pittner 1987, Rigo 1976]; NADH [Pittner 1987, Rigo 1976]
Inhibitors (-) in Aureobasidium pullulans: Co2+ [Rigo 1976]; Cu2+ [Rigo 1976]; EDTA [Rigo 1976]; iodoacetate [Rigo 1976]; p-mercuribenzoate [Rigo 1976]; Zn2+ [Rigo 1976]
KM in Aureobasidium pullulans: 0.02 mM for NAD+ [Rigo 1976]; 0.2 mM for L-rhamnose [Rigo 1976]
pH optimum in Aureobasidium pullulans: 9 [Rigo 1976]
Storage in Aureobasidium pullulans: 4°C, 1 week [Rigo 1976]
KM (mM) in Aureobasidium pullulans: 0.02 NAD+ [Pittner 1987]; 0.2 L-rhamnose [Pittner 1987]
Organism in Aureobasidium pullulans: Demat. pullulans [Pittner 1987]
Specific activity (µmol/min/mg) in Aureobasidium pullulans: 2 [Pittner 1987]
pH Optimum in Aureobasidium pullulans: 9 [Pittner 1987]
Substrates and products in Sulfobacillus thermosulfidooxidans: L-lyxose + NAD+ -> ? + NADH [Bae 2015]; L-mannose + NAD+ -> ? + NADH [Bae 2015]; L-rhamnose + NAD+ -> L-rhamno-1,4-lactone + NADH [Bae 2015]; L-rhamnose + NADP+ -> L-rhamno-1,4-lactone + NADPH [Bae 2015]; no substrates are: D-glucose, D-mannose, D-galactose, D-fructose, D-xylose, D-fucose, D-arabinose, D-lyxose, D-ribose, D-fucose, L-fucose, L-xylose, L-arabinose, L-sorbose, sorbitol, mannitol, xylitol, 2,3-butanediol, 2-dehydro-3-deoxy-L-rhamnonate, and L-rhamnonate [Bae 2015]
Cofactors in Sulfobacillus thermosulfidooxidans: NAD+ (NAD+ is preferred over NADP+) [Bae 2015]; NADP+ (about 30fold less activity than with NAD+) [Bae 2015]
Specific activity in Sulfobacillus thermosulfidooxidans: 1.11 µmol/min/mg (substrate L-rhamnose, cosubstrate NADP+, pH 9.5, 50°C) [Bae 2015]; 1.22 µmol/min/mg (substrate L-mannose, cosubstrate NAD+, pH 9.5, 50°C) [Bae 2015]; 22 µmol/min/mg (substrate L-lyxose, cosubstrate NAD+, pH 9.5, 50°C) [Bae 2015]; 33 µmol/min/mg (substrate L-rhamnose, cosubstrate NAD+, pH 9.5, 50°C) [Bae 2015]
pH optimum in Sulfobacillus thermosulfidooxidans: 9.5 [Bae 2015]
Temperature optimum in Sulfobacillus thermosulfidooxidans: 60 °C [Bae 2015]
Reaction and mechanism in Debaryomyces hansenii: L-rhamnofuranose + NAD+ = L-rhamno-1,4-lactone + NADH + H+ (the catalytic triad is formed by conserved Ser-Tyr-Lys residues) [Watanabe 2008]
Natural substrates and products in Debaryomyces hansenii: L-rhamnose + NAD+ <=> L-rhamno-1,4-lactone + NADH [Watanabe 2008]
Cofactors in Debaryomyces hansenii: NAD+ (strictly dependent on) [Watanabe 2008]; NADH (strictly dependent on) [Watanabe 2008]
KM in Debaryomyces hansenii: 9.35 mM for L-rhamnose (pH 9.0, 30°C, recombinant enzyme) [Watanabe 2008]
kcat in Debaryomyces hansenii: 2860 s-1 for L-rhamnose (pH 9.0, 30°C, recombinant enzyme) [Watanabe 2008]
Specific activity in Debaryomyces hansenii: 53.3 µmol/min/mg (purified recombinant enzyme) [Watanabe 2008]
pH optimum in Debaryomyces hansenii: 9 (oxidation assay at) [Watanabe 2008]
Temperature optimum in Debaryomyces hansenii: 30 °C (oxidation assay at) [Watanabe 2008]
Cloning in Debaryomyces hansenii: gene LRA1, DNA and amino acid sequence determination and analysis, genetic organization, functional expression of His-tagged enzyme in Escherichia coli [Watanabe 2008]
Purification in Debaryomyces hansenii: recombinant His-tagged enzyme from Escherichia coli by nickel affinity chromatography [Watanabe 2008]
Natural substrates and products in Scheffersomyces stipitis NRC 5568: L-rhamnose + NAD+ <=> L-rhamno-1,4-lactone + NADH (product: product unstable, apparent product L-rhamnonate) [Twerdochlib 1994]; L-rhamnose + NAD+ <=> L-rhamno-1,4-lactone + NADH (the enzyme is involved in the rhamnose metabolism, overview) [Koivistoinen 2008]
Substrates and products in Scheffersomyces stipitis NRC 5568: L-lyxose + NAD+ -> ? + NADH [Koivistoinen 2008]; L-mannose + NAD+ -> ? + NADH [Koivistoinen 2008]; L-rhamnose + NAD+ <=> L-rhamno-1,4-lactone + NADH (the heterologous protein shows the highest activity and affinity with L-rhamnose and a lower activity and affinity with L-mannose and L-lyxose) [Koivistoinen 2008]; substrate specificity, overview [Koivistoinen 2008]
Substrates and products in Aspergillus nidulans: L-rhamnose + NAD+ -> L-rhamno-1,4-lactone + NADH + H+ [MacCabe 2020]
Function in Aspergillus nidulans: physiological function (deletion of Lra severely impairs L-rhamnose utilization and impairs the production of alpha-L-rhamnosidases) [MacCabe 2020]
Expression in Aspergillus nidulans: down-regulated (expression is repressed by D-glucose, repression is independently of CreA) [MacCabe 2020]; up-regulated (expression is induced by L-rhamnose via RhaR) [MacCabe 2020]
Natural substrates and products in Debaryomyces hansenii NBRC0083: L-rhamnose + NAD+ <=> L-rhamno-1,4-lactone + NADH [Watanabe 2008]
Substrates and products in Aspergillus nidulans ATCC 38163: L-rhamnose + NAD+ -> L-rhamno-1,4-lactone + NADH + H+ [MacCabe 2020]

Enzyme: EC 1.1.1.173: L-rhamnose 1-dehydrogenase.
Synonyms: AN4186, L-rhamnose-1-dehydrogenase, LraA, NAD-utilizing L-rhamnose 1-dehydrogenase, Sulth_3559
KEGG pathways: Fructose and mannose metabolism; Microbial metabolism in diverse environments
MetaCyc pathways: L-rhamnose degradation II; L-rhamnose degradation III
BRENDA pathways: degradation of hexoses
Protein in Scheffersomyces stipitis: studied in [Pardo 1992, Twerdochlib 1994]; gene RHA1 [Koivistoinen 2008]; gene LRA1 [Watanabe 2008]
Names used in Scheffersomyces stipitis: L-rhamnose-1-dehydrogenase [Koivistoinen 2008]; NAD-utilizing L-rhamnose 1-dehydrogenase [Koivistoinen 2008]
Protein in Aureobasidium pullulans: Demat. pullulans [Mostad 1997]; studied in [Pittner 1987, Rigo 1976]
Protein in Sulfobacillus thermosulfidooxidans: studied in [Bae 2015]
Names used in Sulfobacillus thermosulfidooxidans: Sulth_3559 [Bae 2015]
Protein in Debaryomyces hansenii: gene LRA1 [Watanabe 2008]
Protein in Scheffersomyces stipitis NRC 5568: gene RHA1 [Koivistoinen 2008]
Protein in Aspergillus nidulans: A0A1U8QWV9 [MacCabe 2020]
Names used in Aspergillus nidulans: AN4186 (locus name) [MacCabe 2020]; LraA [MacCabe 2020]
Protein in Debaryomyces hansenii NBRC0083: gene LRA1 [Watanabe 2008]
Protein in Aspergillus nidulans ATCC 38163: A0A1U8QWV9 [MacCabe 2020]

References:
[Mostad 1997] Mostad, S.B.; Helming, H.L.; Groom, C.; Glasfeld, A. The stereospecificity of hydrogen transfer to NAD(P)+ catalyzed by lactol dehydrogenases (1997), Biochem. Biophys. Res. Commun., 233, 681-686.
[Pittner 1987] Pittner, F.; Turecek, P.L. The application of immobilized alpha-L-rhamnosidase and L-rhamnosedehydrogenase in the analysis of L-rhamnose and alpha-L-rhamnosides (1987), Appl. Biochem. Biotechnol., 16, 15-24.
[Rigo 1976] Rigo, L.U.; Nakano, M.; Veiga, L.A.; Feingold, D.S. L-Rhamnose dehydrogenase of pullularia pullulans (1976), Biochim. Biophys. Acta, 445, 286-293.
[Pardo 1992] Pardo, E.H.; Funayama, S.; Pedrosa, F.O.; Rigo, L.U. Pichia stipitis L-rhamnose dehydrogenase and a catabolite-resistant mutant able to utilize 2-deoxy-D-glucose (1992), Can. J. Microbiol., 38, 417-422.
[Twerdochlib 1994] Twerdochlib, A.L.; Pedrosa, F.O.; Funayama, S.; Rigo, L.U. L-Rhamnose metabolism in Pichia stipitis and Debaryomyces polymorphus (1994), Can. J. Microbiol., 40, 896-902.
[Koivistoinen 2008] Koivistoinen, O.M.; Hilditch, S.; Voutilainen, S.P.; Boer, H.; Penttilae, M.; Richard, P. Identification in the yeast Pichia stipitis of the first L-rhamnose-1-dehydrogenase gene (2008), FEBS J., 275, 2482-2488.
[Watanabe 2008] Watanabe, S.; Saimura, M.; Makino, K. Eukaryotic and bacterial gene clusters related to an alternative pathway of non-phosphorylated L-rhamnose metabolism (2008), J. Biol. Chem., 283, 20372-20382.
[Bae 2015] Bae, J.; Kim, S.M.; Lee, S.B. Identification and characterization of 2-keto-3-deoxy-L-rhamnonate dehydrogenase belonging to the MDR superfamily from the thermoacidophilic bacterium Sulfobacillus thermosulfidooxidans: implications to L-rhamnose metabolism in archaea (2015), Extremophiles, 19, 469-478.
[MacCabe 2020] MacCabe, A.P.; Ninou, E.I.; Pardo, E.; Orejas, M. Catabolism of L-rhamnose in A. nidulans proceeds via the non-phosphorylated pathway and is glucose repressed by a CreA-independent mechanism (2020), Microb. Cell Fact., 19, 188 .